Acyl-homoserine-lactones (cpd22307) in ModelSEED biochemistry

formula C5H6NO3R, charge 0; SMILES *C(=O)N[C@H]1CCOC1=O

Synonyms: an N-acyl-L-homoserine lactone

MetaCyc Acyl-homoserine-lactones

Formed in:
- S-Adenosyl-L-methionine + Acyl-[acyl-carrier protein] <=> 5-Methylthioadenosine + ACP + Acyl-homoserine-lactones (rxn17470, EC 2.3.1.184)
Consumed in:
- H2O + Acyl-homoserine-lactones <=> H+ + Acyl-homoserines (rxn17784, EC 3.1.1.81)
- H2O + H+ + Acyl-homoserine-lactones <=> 2-Aminobutan-4-olide + Carboxylates (rxn18175, EC 3.5.1.97)
- H2O + H+ + Acyl-homoserine-lactones <=> L-Homoserine lactone + Carboxylates (rxn43370)